Transcriptomics of single dose and repeated carbon black and ozone inhalation co-exposure highlight progressive pulmonary mitochondrial dysfunction
Transcriptomics of single dose and repeated carbon black and ozone inhalation co-exposure highlight progressive pulmonary mitochondrial dysfunction. Quincy A. Hathaway, et al. Part Fibre Toxicol. 2021;18:44. PMC8672524, F7

Ki67 proliferation index and genes corresponding to proliferation. Light photomicrographs, at low and high magnifications, of centriacinar regions of the lung from mice exposed by inhalation to A, B filtered air, C, D CB-O3 for one day, or E, F CB-O3 for four days. Lung tissue sections were immunohistochemically stained for Ki67 (brown chromagen in nuclei of epithelial cells undergoing DNA synthesis, solid arrows) and counterstained with hematoxylin. Stippled arrows, aggregates of carbon black particles; tb terminal bronchioles, ad alveolar ducts, e bronchiolar epithelium, a alveoli. (n = 3). G The top canonical pathway in Ingenuity Pathway Analysis (IPA) modified in co-exposure at day four (n = 3). Red indicates an increase in expression of the gene in the transcriptomic analysis. The darker the shade of red, the greater increase in expression. Day 1 (n = 4, each group) and Day 4 (n = 3, each group). Number following the exposure condition denotes number of times (either one or four) animals were exposed. Animals were euthanized and analyzed 24 h post single or four exposures. tb terminal bronchiole, ad alveolar duct, a alveolar parenchyma, e bronchiolar airway epithelium, DE differentially expressed genes

Possible Homo sapiens genes, matched automatically to the figure's text: CENPT, CENPA, CCNB1, INCENP, ZWINT, ZWILCH, KNTC1
